SNRPA
Organism: Homo sapiens
Identifier: P09012
Protein name: U1 small nuclear ribonucleoprotein A

Regulation collected from pathway and interaction resources:
- U2AF2 (Splicing factor U2AF 65 kDa subunit) activates SNRPA [HuRI, IntAct, Lit-BM-17, Wang; PMID 22365833, 25416956]
- Signalling regulators without a cited paper, each activates SNRPA: SRSF2, U2AF1 [Wang]
- ESR1 (Estrogen receptor) regulates transcription of SNRPA [HTRIdb; PMID 18414489]
- Binding partners, no direction known: CD2BP2 [DOMINO, HINT, SPIKE; PMID 15105431, 35271311]; CHTOP [HINT, HuRI; PMID 35271311]; DDX39B [HINT, HuRI, IntAct; PMID 35271311, 32296183]; GIGYF2 [DOMINO, SPIKE; PMID 16120600]; HNRNPK [HINT, HuRI, IntAct; PMID 35271311, 22365833, 25416956]; LENG8 [HINT, HuRI, IntAct; PMID 35271311, 25416956, 32296183]; NDUFAF3 [HuRI, IntAct; PMID 25416956, 32296183]; PAPOLA [HPRD, SPIKE; PMID 10742179, 16189514]; PCBP1 [HuRI, IntAct; PMID 25416956, 31515488, 32296183]; PTBP1 [HINT, HPRD, IntAct, Lit-BM-17, SPIKE; PMID 17507659, 34133714, 16189514, 22365833, 25416956, 31515488, 16713569]; PTBP2 [HINT, HuRI; PMID 34133714]; QKI [HINT, IntAct; PMID 34133714, 25416956]; RBM3 [HINT, HuRI, IntAct; PMID 34133714, 25416956, 29892012, 31515488, 32296183]; RBMX [HINT, IntAct; PMID 35271311, 25416956]; RBMY1A1 [HuRI, IntAct; PMID 30886144, 32296183]; RNPS1 [HINT, IntAct, SPIKE; PMID 17353931, 26496610, 35271311, 17145710]; SFPQ [HINT, HPRD, IntAct, SPIKE; PMID 34133714, 35271311, 9848648, 17145710]; SMAD5 [HPRD, SPIKE; PMID 15231748, 16189514]; SMN1 [HINT, SPIKE; PMID 35271311, 9323129]; SNRNP70 [HINT, Wang; PMID 33961781, 35271311]; SNRPA [HINT, HPRD, HuRI, IntAct, Lit-BM-17; PMID 10688667, 10742179, 11298439, 12376595, 12876372, 17196404, 18548004, 19228039, 19948769, 19965478, 2147232, 21857665, 24482444, 26655897, 27016741, 31844059, 32070773, 36610789, 38760339, 7984237, 16189514, 25416956, 31515488, 32296183]; SNRPA1 [HINT, HuRI, IntAct, Wang; PMID 34133714, 35271311, 22365833, 25416956, 32296183]; SNRPB [HINT, Wang; PMID 33961781, 35271311]; SNRPC [HINT, Wang; PMID 33961781, 35271311]; SNRPD3 [HINT, Wang; PMID 33961781, 35271311]; SNRPE [HINT, Wang; PMID 33961781, 35271311]; SNRPN [HINT, Wang; PMID 33961781, 34133714]; TIAL1 [HINT, HuRI; PMID 35271311]; TRIM27 [HuRI, IntAct; PMID 25416956, 32296183]; TRIR [HPRD, HuRI, IntAct; PMID 16189514, 22365833, 32296183]
- Binding partners, no direction known: WBP4 [DOMINO, HINT, SPIKE; PMID 16055720, 34133714]

Intercellular roles and location: intracellular